CRTC2 (CREB regulated transcription coactivator 2)
Signalling relations curated in SPIKE. Organism: Homo sapiens.

Member of: CRTC (family)
Upstream: AMPK inhibits (-) CRTC2 by phosphorylation [Sherman 2010, PMID 20864035]
Upstream: CREB1 activates (+) CRTC2 by physical interaction [Shanware 2010, PMID 20730097]
Downstream: CRTC2 activates (+) HSD3B1 by transcription regulation [Fang 2011, PMID 21826657]
Downstream: CRTC2 activates (+) CYP11A1 by transcription regulation [Fang 2011, PMID 21826657]
Downstream: CRTC2 activates (+) STAR by transcription regulation [Fang 2011, PMID 21826657]
Downstream: CRTC2 activates (+) CREB1 by physical interaction [Shanware 2010, PMID 20730097]
Interacts with: SIK3 [PMID 16306228]; SIK1 (Y2H) [PMID 16306228, 17145710]; YWHAQ (IP) [PMID 17353931]; YWHAB [PMID 15324660]; YWHAG (IP) [PMID 15324660, 17353931]; CREBBP [PMID 17476304]